Relations of Homo sapiens PLGLA in Comparative Toxicogenomics Database, through Pathway Commons

PLGLA is affected by 2,3,7,8-tetrachlorodibenzodioxine [PMID 26159488]; Silver [PMID 26014281]; aflatoxin B1 [PMID 27153756]; cadmium atom [PMID 24376830].